Data on one enzyme class from the literature (BRENDA)
Reaction: UDP-alpha-D-glucuronate + NAD+ = UDP-beta-L-threo-pentapyranos-4-ulose + CO2 + NADH + H+

Gatzeva-Topalova, P.Z.; May, A.P.; Sousa, M.C. Crystal structure of Escherichia coli ArnA (PmrI) decarboxylase domain. A key enzyme for lipid A modification with 4-amino-4-deoxy-L-arabinose and polymyxin resistance (2005), Biochemistry, 43, 13370-13379.
Organisms: Escherichia coli
Natural substrates and products: UDP-glucuronate + NAD+ -> UDP-beta-L-threo-pentapyranos-4-ulose + CO2 + NADH + H+ (ArnA is a key enzyme in the lipid A modification pathway, and its deletion abolishes both the Ara4N-lipid A modification and polymyxin resistance. ArnA is a bifunctional enzyme. It can catalyze the NAD+-dependent decarboxylation of UDP-glucuronic acid to UDP-4-keto-arabinose and the N-10-formyltetrahydrofolate dependent formylation of UDP-4-amino-4-deoxy-L-arabinose)
Substrates and products: UDP-glucuronate + NAD+ -> UDP-beta-L-threo-pentapyranos-4-ulose + CO2 + NADH + H+ (ArnA is a bifunctional enzyme. It can catalyze the NAD+-dependent decarboxylation of UDP-glucuronic acid to UDP-4-keto-arabinose and the N-10-formyltetrahydrofolate dependent formylation of UDP-4-amino-4-deoxy-L-arabinose. The NAD+-dependent decarboxylating activity is contained in the 360 amino acid C-terminal domain of ArnA. This domain is separable from the N-terminal fragment, and its activity is identical to that of the full-length enzyme. T432, Y463, K467, R619, and S433 are involved in the mechanism of NAD+-dependent oxidation of the 4''-OH of the UDP-glucuronic acid and decarboxylation of the UDP-4-keto-glucuronic acid intermediate)
Cofactors: NAD+
KM: 0.054 mM for UDP-glucuronate (pH 8.0, 37°C, C-terminal domain of ArnA); 0.086 mM for UDP-glucuronate (pH 8.0, 37°C, full-length enzyme); 0.57 mM for NAD+ (pH 8.0, 37°C, C-terminal domain of ArnA); 0.76 mM for NAD+ (pH 8.0, 37°C, full-length enzyme)
pH optimum: 8 (assay at)
Temperature optimum: 37 °C (assay at)
Crystal structure: crystal structure of the ArnA decarboxylase domain

Breazeale, S.D.; Ribeiro, A.A.; Raetz, C.R. Oxidative decarboxylation of UDP-glucuronic acid in extracts of polymyxin-resistant Escherichia coli. Origin of lipid a species modified with 4-amino-4-deoxy-L-arabinose (2001), J. Biol. Chem., 277, 2886-2896.
Organisms: Escherichia coli
Natural substrates and products: UDP-glucuronate + NAD+ -> UDP-beta-L-threo-pentapyranos-4-ulose + CO2 + NADH + H+

Breazeale, S.D.; Ribeiro, A.A.; McClerren, A.L.; Raetz, C.R. A formyltransferase required for polymyxin resistance in Escherichia coli and the modification of lipid A with 4-Amino-4-deoxy-L-arabinose. Identification and function oF UDP-4-deoxy-4-formamido-L-arabinose (2005), J. Biol. Chem., 280, 14154-14167.
Organisms: Escherichia coli
Natural substrates and products: UDP-glucuronate + NAD+ -> UDP-beta-L-threo-pentapyranos-4-ulose + CO2 + NADH + H+ (ArnA is a bi-functional enzyme, the oxidative decarboxylation of UDP-glucuronic acid is catalyzed by the 345-residue C-terminal domain of ArnA. The 304-residue N-terminal domain catalyzes the N-10-formyltetrahydrofolate-dependent formylation of the 4''-amine of UDP-L-4-amino-4-deoxy-L-arabinose, generating the sugar nucleotide, uridine 5'-diphospho-beta-(4-deoxy-4-formamido-L-arabinose). The two domains of ArnA are expressed independently as active proteins in Escherichia coli. Both are required for maintenance of polymyxin resistance and 4-amino-4-deoxy-L-arabinose modification of lipid A. only the formylated sugar nucleotide is converted in vitro to an undecaprenyl phosphate-linked form by the enzyme ArnC)
Substrates and products: UDP-glucuronate + NAD+ -> UDP-beta-L-threo-pentapyranos-4-ulose + CO2 + NADH + H+ (ArnA is a bi-functional enzyme. The oxidative decarboxylation of UDP-glucuronic acid is catalyzed by the 345-residue C-terminal domain of ArnA. The 304-residue N-terminal domain catalyzes the N-10-formyltetrahydrofolate-dependent formylation of the 4''-amine of UDP-4-amino-4-deoxy-L-arabinose, generating the sugar nucleotide, uridine 5'-diphospho-beta-(4-deoxy-4-formamido-L-arabinose))
Cofactors: NAD+
pH optimum: 7.5 (assay at)
Temperature optimum: 30 °C (assay at)
Cloning: overexpression of ArnA as a hexahistidine fusion protein, cloning and expression the separate domains in pET28b and pWSK29
Purification: recombinant

Williams, G.J.; Breazeale, S.D.; Raetz. C.R.; Naismith. J.H. Structure and function of both domains of ArnA, a dual function decarboxylase and a formyltransferase, involved in 4-amino-4-deoxy-L-arabinose biosynthesis (2005), J. Biol. Chem., 280, 23000-23008.
Organisms: Escherichia coli
Natural substrates and products: UDP-glucuronate + NAD+ -> UDP-beta-L-threo-pentapyranos-4-ulose + CO2 + NADH + H+ (modification of the lipid A moiety of lipopolysaccharide by the addition of the sugar 4-amino-4-deoxy-L-arabinose is a strategy adopted by pathogenic Gram-negative bacteria to evade cationic antimicrobial peptides produced by the innate immune system. The bifunctional enzyme ArnA is required for 4-amino-4-deoxy-L-arabinose biosynthesis and catalyzes the NAD+-dependent oxidative decarboxylation of UDP-glucuronic acid to generate a UDP-4'-keto-pentose sugar and also catalyzes transfer of a formyl group from N-10-formyltetrahydrofolate to the 4'-amine of UDP-4-amino-4-deoxy-L-arabinose)
Substrates and products: UDP-glucuronate + NAD+ -> UDP-beta-L-threo-pentapyranos-4-ulose + CO2 + NADH + H+ (modification of the lipid A moiety of lipopolysaccharide by the addition of the sugar 4-amino-4-deoxy-L-arabinose is a strategy adopted by pathogenic Gram-negative bacteria to evade cationic antimicrobial peptides produced by the innate immune system. The bifunctional enzyme ArnA is required for 4-amino-4-deoxy-L-arabinose biosynthesis and catalyzes the NAD+-dependent oxidative decarboxylation of UDP-glucuronic acid to generate a UDP-4'-keto-pentose sugar and also catalyzes transfer of a formyl group from N-10-formyltetrahydrofolate to the 4'-amine of UDP-4-amino-4-deoxy-L-arabinose. Residues Ser433 and Glu434 of the decarboxylase domain are required for the oxidative decarboxylation of UDP-glucuronate. Decarboxylase domain catalyzes both hydride abstraction (oxidation) from the C-4' position and the subsequent decarboxylation)
Cofactors: NAD+
KM: 0.2 mM for UDP-glucuronate (pH 7.5, 30°C, S433A decarboxylase mutant); 0.4 mM for UDP-glucuronate (pH 7.5, 30°C, E434A decarboxylase mutant); 0.7 mM for UDP-glucuronate (pH 7.5, 30°C, ArnA decarboxylase domain); 1.3 mM for NAD+ (pH 7.5, 30°C, ArnA decarboxylase domain); 1.4 mM for NAD+ (pH 7.5, 30°C, S433A decarboxylase mutant); 1.6 mM for NAD+ (pH 7.5, 30°C, E434A decarboxylase mutant, E434Q decarboxylase mutant)
Variants: E434Q (mutant is inactive, suggesting that chemical rather than steric properties of this residue are crucial in the decarboxylation reaction)
pH optimum: 7.5 (assay at)
Temperature optimum: 30 °C (assay at)
Crystal structure: crystallization of native and Se-Met decarboxylase protein. Good quality crystals are obtained with a precipitant solution of 3.2 M NaCl, 0.1 M Bistris, pH 5.2, using a drop containing 0.004 ml of protein and 0.004 ml of precipitant equilibrated against a reservoir of 0.1 ml of precipitant. Space group as P4(1)3(2), with cell dimensions a = b = c = 149.4 A, beta = gamma = 90°
Cloning: overexpression of native and selenomethionine decarboxylase and formyltransferase domains of ArnA
Application: medicine (modification of the lipid A moiety of lipopolysaccharide by the addition of the sugar 4-amino-4-deoxy-L-arabinose is a strategy adopted by pathogenic Gram-negative bacteria to evade cationic antimicrobial peptides produced by the innate immune system. L-Ara4N biosynthesis is therefore a potential anti-infective target)

Gatzeva-Topalova, P.Z.; May, A.P.; Sousa, M.C. Structure and mechanism of ArnA: conformational change implies ordered dehydrogenase mechanism in key enzyme for polymyxin resistance. (2005), Structure, 13, 929-942.
Organisms: Escherichia coli
Natural substrates and products: UDP-glucuronate + NAD+ -> UDP-beta-L-threo-pentapyranos-4-ulose + CO2 + NADH + H+ (the modification of lipid A with 4-amino-4-deoxy-L-arabinose allows gram-negative bacteria to resist the antimicrobial activity of cationic antimicrobial peptides and antibiotics such as polymyxin. ArnA is the first enzyme specific to the lipid A-Ara4N pathway. It contains two functionally and physically separable domains: a dehydrogenase domain (ArnA_DH) catalyzing the NAD+-dependent oxidative decarboxylation of UDP-glucuronic acid, and a transformylase domain that formylates UDP-4-amino-4-deoxy-L-arabinose)
Substrates and products: UDP-glucuronate + NAD+ -> UDP-beta-L-threo-pentapyranos-4-ulose + CO2 + NADH + H+ (ordered mechanism of substrate binding and product release is proposed. R619 functions as a general acid in catalysis)
Cofactors: NAD+
Variants: R610M (activity is 800fold lower than wild-type activity); R619E (no activity); R619Y (no activity); S433A (activity is 30fold lower than wild-type activity); S433T (no activity)
Crystal structure: hanging drop vapor diffusion method, crystal structure of the full-length bifunctional ArnA with UDP-glucuronic acid and ATP bound to the dehydrogenase domain. Binding of UDP-glucuronic acid triggers a 17 A conformational change in ArnA_DH that opens the NAD+ binding site while trapping UDP-glucuronic acid

Polizzi, S.J.; Walsh, R.M.; Peeples, W.B.; Lim, J.M.; Wells, L.; Wood, Z.A. Human UDP-?-D-xylose synthase and Escherichia coli ArnA conserve a conformational shunt that controls whether xylose or 4-keto-xylose is produced (2012), Biochemistry, 51, 8844-8855.
Organisms: Escherichia coli, Homo sapiens
Natural substrates and products: UGA decarboxylase produces NADH and UDP-alpha-D-4-dehyroxylose as products, it can rebind NADH and UDP-alpha-D-4-dehyroxylose to slowly make UDP-alpha-D-xylose [Escherichia coli]; UDP-alpha-D-glucuronate + NAD+ <=> UDP-beta-L-threo-pentapyranos-4-ulose + CO2 + NADH + H+ [Escherichia coli, Homo sapiens]
Substrates and products: hUXS contains a bound NAD+ cofactor that it recycles by first oxidizing UDP-alpha-D-glucuronic acid, and then reducing the UDP-alpha-D-4-dehydroxylose to produce UDP-alpha-D-xylose [Homo sapiens]
Cofactors: induced-fit conformational change associated with cofactor binding, overview [Escherichia coli]; NAD+ [Escherichia coli]; NAD+ (NAD+ is buried in the enzyme core catalytic domain, binding structure, overview) [Homo sapiens]; NADH [Escherichia coli]
Activators (+): NAD+ (exogenous NAD+ stimulates enzyme activity, because a small fraction of hUXS releases the NADH and UDP-alpha-D-4-dehydroxylose intermediates as products during turnover. The resulting apoenzyme can be rescued by exogenous NAD+, explaining the apparent stimulatory effect of added cofactor) [Homo sapiens]
KM: steady-state kinetics of decarboxylation reaction, overview [Escherichia coli, Homo sapiens]
Function: evolution (the enzyme is a member of the short-chain dehydrogenase/reductase family of nucleotide-sugar modifying enzymes) [Homo sapiens]; induced-fit conformational change associated with cofactor binding, overview [Escherichia coli]
pH optimum: 8 (assay at) [Escherichia coli, Homo sapiens]
Temperature optimum: 25 °C (assay at) [Escherichia coli, Homo sapiens]
Crystal structure: crystal structure analysis, PDB entry 1Z7E [Escherichia coli]; purified recombinant UXS85-420 lacking the N-terminal membrane-spanning domain, hanging drop vapor diffusion method, precipitant containing 1.3 M ammonium sulfate, 0.1 M magnesium formate, and 0.15% PEG at 26°C, X-ray diffraction structure determination and analysis at 2.0 A resolution, molecular replacement [Homo sapiens]

Gu, X.; Glushka, J.; Yin, Y.; Xu, Y.; Denny, T.; Smith, J.; Jiang, Y.; Bar-Peled, M. Identification of a bifunctional UDP-4-keto-pentose/UDP-xylose synthase in the plant pathogenic bacterium Ralstonia solanacearum strain GMI1000, a distinct member of the 4,6-dehydratase and decarboxylase family (2010), J. Biol. Chem., 285, 9030-9040.
Organisms: Ralstonia solanacearum
Natural substrates and products: one activity is to decarboxylate UDP-glucuronic acid to UDP-beta-L-threo-pentopyranosyl-4-ulose in the presence of NAD+. The second activity converts UDP-beta-L-threo-pentopyranosyl-4-ulose and NADH to UDP-xylose and NAD+, albeit at a lower rate. Following decarboxylation, there is stereospecific protonation at the C5pro-R position; UDP-alpha-D-glucuronate + NAD+ -> UDP-beta-L-threo-pentapyranos-4-ulose + CO2 + NADH + H+
Cofactors: NAD+
KM: 0.0222 mM for UDP-glucuronic acid (pH 7.6, 37°C, recombinant enzyme); 0.1132 mM for NAD+ (pH 7.6, 37°C, recombinant enzyme)
kcat: 0.285 s-1 for UDP-glucuronic acid (pH 7.6, 37°C, recombinant enzyme); 0.32 s-1 for NAD+ (pH 7.6, 37°C, recombinant enzyme)
kcat/KM: 2.8 mM-1 s-1 for NAD+ (pH 7.6, 37°C, recombinant enzyme); 12.8 mM-1 s-1 for UDP-glucuronic acid (pH 7.6, 37°C, recombinant enzyme)
Function: evolution (the ancestral enzyme of UDP-xylose synthase and UDP-apiose/UDP-xylose synthase is diverged to two distinct enzymatic activities in early bacteria. This separation gave rise to the current UDP-xylose synthase in animal, fungus, and plant as well as to the plant Uaxs and bacterial ArnA and U4kpxs homologues)
Molecular weight: 80000-120000 Da (gel filtration, recombinant enzyme)
pH optimum: 9
pH range: 3.5-11 (activity range, profile overview)
Temperature optimum: 37 °C
Temperature range: 60 °C (activity range, profile overview)
Cloning: expression of His-tagged enzyme in Escherichia coli
Purification: recombinant His-tagged enzyme from Escherichia coli by nicke affinity chromatography and gel filtration

Fischer, U.; Hertlein, S.; Grimm, C. The structure of apo ArnA features an unexpected central binding pocket and provides an explanation for enzymatic cooperativity (2015), Acta Crystallogr. Sect. D, 71, 687-696.
Organisms: Escherichia coli
Crystal structure: structure of apo-ArnA and comparison with its ATP- and UDP-glucuronic acid-bound counterparts. In the crystal structure, a binding pocket at the centre of each ArnA trimer in its apo state pocket is occupied by a dithiothreitol molecule. Formation of the pocket is linked to a cascade of structural rearrangements that emerge from the NAD+-binding site. A small effector molecule is postulated that binds to the central pocket and modulates the catalytic properties of ArnA

Han, S.H.; Kim, B.G.; Yoon, J.A.; Chong, Y.; Ahn, J.H. Synthesis of flavonoid O-pentosides by Escherichia coli through engineering of nucleotide sugar pathways and glycosyltransferase (2014), Appl. Environ. Microbiol., 80, 2754-2762.
Organisms: Escherichia coli
Application: synthesis (engineering of Escherichia coli to ynthesize the plant-specific flavonoid O-pentosides quercetin 3-O-xyloside and quercetin 3-O-arabinoside. For UDP-xylose biosynthesis, genes UXS (UDP-xylose synthase) from Arabidopsis thaliana and ugd (UDP-glucose dehydrogenase) from E.scherichia coli, are overexpressed. The gene encoding ArnA, which competes with UXS for UDP-glucuronic acid, is deleted. For UDP-arabinose biosynthesis, UXE (UDP-xylose epimerase) is overexpressed. UDP-dependent glycosyltransferases are engineered to ensure specificity for UDP-xylose and UDP-arabinose. The srains thus obtained synthesize approximately 160 mg/liter of quercetin 3-O-xyloside and quercetin 3-O-arabinoside)

Enzyme: EC 1.1.1.305: UDP-glucuronic acid dehydrogenase (UDP-4-keto-hexauronic acid decarboxylating).
Class: Oxidoreductases > Acting on the CH-OH group of donors > With NAD+ or NADP+ as acceptor
Synonyms: ArnA, ArnA dehydrogenase, ArnADH, RsU4kpxs, UDP-alpha-D-xylose synthase, UDP-GlcUA dehydrogenase, UGA decarboxylase, UXS
KEGG pathways: Amino sugar and nucleotide sugar metabolism
MetaCyc pathways: polymyxin resistance
Gatzeva-Topalova 2005a, Protein: arnA (P77398)
Breazeale 2001, Protein: arnA (P77398) (polymyxin-resistant mutant)
Breazeale 2005, Names used: ArnA dehydrogenase; ArnADH (ArnA is a bifunctional enzyme, ArnADH protein consists of the C-terminal 345 residues of ArnA, starting at Thr-316 converted to an initiating methionine); UDP-GlcUA dehydrogenase
Williams 2005, Protein: arnA (P77398)
Gatzeva-Topalova 2005b, Protein: arnA (P77398)
Gatzeva-Topalova 2005b, Names used: ArnA dehydrogenase; ArnADH
Polizzi 2012, Names used: ArnA [Escherichia coli]; UDP-alpha-D-xylose synthase [Homo sapiens]; UGA decarboxylase [Escherichia coli]; UXS [Homo sapiens]
Gu 2010, Protein: gene RsU4kpxs
Gu 2010, Names used: RsU4kpxs
Fischer 2015, Protein: arnA (P77398)
Fischer 2015, Names used: ArnA
Han 2014, Protein: A0A140N587
Han 2014, Names used: ArnA